EC 2.4.1.176: gibberellin beta-D-glucosyltransferase (BRENDA)
Reaction: UDP-glucose + gibberellin = UDP + gibberellin 2-O-beta-D-glucoside
Class: Transferases > Glycosyltransferases > Hexosyltransferases
Synonyms: gibberellin beta-D-glucosyltransferase, glucosyltransferase, uridine diphosphoglucose-gibberellate 3-O-, glucosyltransferase, uridine diphosphoglucose-gibberellate 7-

Protein in Phaseolus coccineus: studied in [Sembdner 1985]
Natural substrates and products in Phaseolus coccineus: UDPglucose + gibberellin GA3 -> UDP + gibberellin GA3-O(3)-beta-D-glucopyranoside (acts on the plant hormone gibberellin GA3 and related compounds) [Sembdner 1985]
Substrates and products in Phaseolus coccineus: gibberellins not accepted as substrates: GA1, GA4, GA5, GA8, 3-epi-GA3, iso-GA3, 3-dehydro-GA3, 3-OH-epi-allogibberic acid, 1beta-OH-GA5 [Sembdner 1985]; UDP-glucose + gibberellin GA3 -> UDP + gibberellin GA3-O(2)-beta-D-glucopyranoside [Sembdner 1985]; UDP-glucose + gibberellin GA30 -> UDP + gibberellin GA3O-O(2)-beta-D-glucopyranoside [Sembdner 1985]; UDP-glucose + gibberellin GA7 -> UDP + gibberellin GA7-O(2)beta-D-glucopyranoside [Sembdner 1985]
Localisation in Phaseolus coccineus: soluble [Sembdner 1985]
Source tissue in Phaseolus coccineus: fruit (maturing) [Sembdner 1985]
pH optimum in Phaseolus coccineus: 8.2 (assay at) [Sembdner 1985]
Temperature optimum in Phaseolus coccineus: 25 °C (assay at) [Sembdner 1985]
Storage in Phaseolus coccineus: deep-frozen, stable for months [Sembdner 1985]

Protein in Solanum peruvianum: studied in [Sembdner 1985]
Substrates and products in Solanum peruvianum: gibberellins not accepted as substrates: GA1, GA3, GA4, GA5, GA6, GA8, GA20, GA7-methylester, GA8-methylester [Sembdner 1985]; UDP-glucose + gibberellin GA7 -> UDP + gibberellin GA7-beta-D-glucopyranosyl ester [Sembdner 1985]; UDP-glucose + gibberellin GA9 -> UDP + gibberellin GA9-beta-D-glucopyranosyl ester [Sembdner 1985]
Localisation in Solanum peruvianum: soluble [Sembdner 1985]
Source tissue in Solanum peruvianum: cell suspension culture [Sembdner 1985]
pH optimum in Solanum peruvianum: 8.4 (assay at) [Sembdner 1985]
Temperature optimum in Solanum peruvianum: 37 °C (assay at) [Sembdner 1985]
Storage in Solanum peruvianum: deep-frozen, stable for months [Sembdner 1985]

References:
[Sembdner 1985] Sembdner, G.; Knöfel, H.D.; Schwarzkopf, E.; Liebisch, H.W. In vitro glucosylation of gibberellins (1985), Biol. Plant., 27, 231-236.